Organism: Homo sapiens
Source: HGNC, mainclass

Members (30):
- GOLGA6A, GOLGA6B, GOLGA6C, GOLGA6D, GOLGA6L1, GOLGA6L10, GOLGA6L19, GOLGA6L2, GOLGA6L22, GOLGA6L4, GOLGA6L6, GOLGA6L7, GOLGA6L9, GOLGA8A, GOLGA8B, GOLGA8CP, GOLGA8DP, GOLGA8F, GOLGA8G, GOLGA8H, GOLGA8IP, GOLGA8J, GOLGA8K, GOLGA8M, GOLGA8N, GOLGA8O, GOLGA8Q, GOLGA8R, GOLGA8S, GOLGA8T

Category: Golgin related